D-arginine dehydrogenase
Rhea reaction RHEA:43572

Enzyme classification: EC 1.4.99.6, D-arginine dehydrogenase
Equation: D-arginine + A + H2O = 5-guanidino-2-oxopentanoate + AH2 + NH4(+)
Left side:
- D-arginine [D-argininium(1+)]: CHEBI:32689; formula C6H15N4O2, charge 1; SMILES NC(=[NH2+])NCCC[C@@H]([NH3+])C(=O)[O-]
- A [hydrogen acceptor]: CHEBI:13193; formula R, charge 0; SMILES *
- H2O [water]: CHEBI:15377; formula H2O, charge 0; SMILES O
Right side:
- 5-guanidino-2-oxopentanoate [5-guanidino-2-oxopentanoic acid zwitterion]: CHEBI:58489; formula C6H11N3O3, charge 0; SMILES NC(=[NH2+])NCCCC(=O)C(=O)[O-]
- AH2 [hydrogen donor]: CHEBI:17499; formula H2R, charge 0; SMILES [H]*[H]
- NH4(+) [ammonium]: CHEBI:28938; formula H4N, charge 1; SMILES [NH4+]
Reaction SMILES (left to right): NC(=[NH2+])NCCC[C@@H]([NH3+])C(=O)[O-].*.[H]O[H]>>NC(=[NH2+])NCCCC(=O)C(=O)[O-].[H]*[H].[H][N+]([H])([H])[H]
Status: approved, chemically balanced.
Gene Ontology function: GO:0008718 D-amino-acid dehydrogenase activity
Cross-references: MetaCyc RXN-7563; KEGG R11018
Comment: Multi-step reaction: RHEA:43580 and RHEA:43584.
Specific form of: a D-alpha-amino acid + A + H2O = a 2-oxocarboxylate + AH2 + NH4(+) (RHEA:18125)

Enzymes curated in Swiss-Prot (1 proteins, 1 organisms):
- Pseudomonas aeruginosa (strain ATCC 15692 / DSM 22644 / CIP 104116 / JCM 14847 / LMG 12228 / 1C / PRS 101 / PAO1): dauA, FAD-dependent catabolic D-arginine dehydrogenase DauA (Q9HXE3; experimental; PMID:19139398, PMID:19850617, PMID:20809650, PMID:3141581)

Literature: PMID:19139398, PMID:21707047, PMID:25637657, PMID:20932054, PMID:21999550, PMID:20809650, PMID:19850617, PMID:3141581
